1,4-alpha-glucan-branching enzyme (glgB, b3432, UniProt P07762); also called 1,4-alpha-D-glucan:1,4-alpha-D-glucan 6-glucosyl-transferase, Glycogen-branching enzyme, BE

Organism: Escherichia coli K-12 MG1655
EC: 2.4.1.18
Location: Cytoplasmic
General function: Involved in 1,4-alpha-glucan branching enzyme activity
Specific function: Catalyzes the formation of the alpha-1,6-glucosidic linkages in glycogen by scission of a 1,4-alpha-linked oligosaccharide from growing alpha-1,4-glucan chains and the subsequent attachment of the oligosaccharide to the alpha-1,6 position. Has a preference for transferring chains of 5 to 16 glucose units

Pathways
Secondary metabolites: Trehalose Biosynthesis and Metabolism (PW000968); Starch and sucrose metabolism (PW000941)

Reactions
branching glycogen => Glycogen (PMID 21988831)
Glycogen => branching glycogen (PMID 21988831)
1,4-alpha-D-glucan <=> Starch (R02110)
 <=> 1.0 Amylose <=> Glycogen (PW_R003508)
a 1,4-α-D-glucan <=> Glycogen

Metabolites
1,4-alpha-D-glucan; Amylose; Glycogen

Gene Ontology
Function: 1,4-alpha-glucan branching enzyme activity; binding; catalytic activity; cation binding; hydrolase activity; hydrolase activity, acting on glycosyl bonds; hydrolase activity, hydrolyzing O-glycosyl compounds; ion binding; transferase activity; transferase activity, transferring glycosyl groups; transferase activity, transferring hexosyl groups
Process: alcohol metabolic process; carbohydrate metabolic process; glucose metabolic process; glycogen biosynthetic process; glycogen metabolic process; hexose metabolic process; metabolic process; monosaccharide metabolic process; primary metabolic process; small molecule metabolic process

References
PMID 12196524, PMID 3013861, PMID 9278503, PMID 16738553